Organism: Escherichia coli K-12 MG1655
Source: EcoCyc 27.1

Reaction steps:
1. H2O + α-D-glucopyranose 1-phosphate => phosphate + D-glucopyranose (EC 3.1.3.10; location: periplasmic space (sensu Gram-negative Bacteria), cytosol)
   enzyme: α-D-glucose-1-phosphate phosphatase, encoded by yihX (b3885); cofactors: Mg2+; Km imidodiphosphate 28 µM, α-D-glucopyranose 1-phosphate 240 µM; kcat imidodiphosphate 0.56 /s, α-D-glucopyranose 1-phosphate 1.4 /s, α-D-galactose 1-phosphate 0.98 /s, α-D-mannose 1-phosphate 1.26 /s, α-D-glucopyranose 1-phosphate 10.2 /s; evidence: experimental, PMID 16990279, 25484615
   enzyme: glucose-1-phosphatase, encoded by agp (b1002); Km α-D-glucopyranose 1-phosphate 390 µM; kcat α-D-glucopyranose 1-phosphate 117 /s; evidence: experimental, PMID 12455612, 2844729. Note: The enzyme is most active toward α-D-glucose-1-phosphate as substrate. The pH optimum varies with substrate [PMID 12455612]. In a transphosphorylase reaction, the enzyme can utilize glucose or fructose as the phosphate acceptor in place of water, producing glucose-6-phosphate or fructose-1-phosphate [PMID 25527541].
2. an ubiquinone [inner membrane (sensu Gram-negative Bacteria)] + D-glucopyranose [out] => an ubiquinol [inner membrane (sensu Gram-negative Bacteria)] + D-glucono-1,5-lactone [out] (EC 1.1.5.2; location: inner membrane (sensu Gram-negative Bacteria))
   enzyme: glucose dehydrogenase, encoded by gcd (b0124); cofactors: ubiquinone-8, pyrroloquinoline quinone, Mg2+; inhibited by D-arabinose (competitive), L-xylose (competitive), L-ribose (competitive), α-D-lyxopyranose (competitive); Km D-glucopyranose 750 µM; evidence: experimental, PMID 3118738, 3926746, 8509415, 9705344, 10359647, 10702303, 10970809. Note: Kinetic studies of PQQ and Mg2+ binding have been performed [PMID 9705344, 10359647, 10970809]. The substrate specificity of the enzyme was investigated by [PMID 10359647].
3. D-glucono-1,5-lactone + H2O => H+ + D-gluconate (EC 3.1.1.17; spontaneous)
   enzyme: gluconolactonase, gene not recorded (protein GLUCONOLACT-MONOMER); inhibited by EDTA; evidence: experimental, PMID 4625870. Note: A gluconolactonase activity was partially purified from Escherichia coli K-12 and was shown to hydrolyze glucono-δ-lactone in an assay based on the spectral change of a nitrophenol pH indicator, resulting from lactone hydrolysis to an acid. Among other substrates tested, only galactono-γ-lactone was hydrolyzed in significant amounts by this enzyme [PMID 4625870].   The fate of the D-gluconate produced in this reaction is unclear. It may be transported from the periplasm into the cell and enter a glucose utilization pathway in which glucose is converted to pentose [PMID 14882337] (see D-gluconate degradation) or it might be excreted from the cell [PMID 20215780].
4. D-glucopyranose + ATP => D-glucopyranose 6-phosphate + ADP + H+ (EC 2.7.1.1, 2.7.1.2)
   enzyme: glucokinase, encoded by glk (b2388); inhibited by D-glucosamine, phosphoenolpyruvate (competitive), N-acetyl-β-D-glucosamine; Km ATP 3760 µM, D-glucopyranose 780 µM; evidence: experimental, PMID 9023215, 14103281, 1097393. Note: The enzyme has weak activity towards mannose and galactose and no activity towards fructose [PMID 9023215].  Phosphoenolpyruvate was shown to inhibit purified, recombinant glucokinase competitively with respect to ATP, with a Ki value of 0.1 mM [PMID 17307338].
   follows step 1
5. α-D-glucopyranose 1-phosphate <=> D-glucopyranose 6-phosphate (EC 5.4.2.2)
   enzyme: phosphoglucomutase, encoded by pgm (b0688); cofactors: Mg2+; activated by L-cysteine, α-glucose 1,6-bisphosphate; inhibited by GTP (noncompetitive), coenzyme A (noncompetitive), dTDP (noncompetitive), α-glucose 1,6-bisphosphate (competitive), Cu+, Fe2+, p-chloromercuribenzoate, Be2+, acetyl-CoA (noncompetitive), α-D-glucopyranose 1-phosphate (competitive), Mn2+, Al3+; Km α-D-glucopyranose 1-phosphate 60 µM; evidence: experimental, PMID 14216423, 4563765. Note: The enzyme is dependent on the presence of α-D-glucose 1,6-bisphosphate for activity [PMID 14216423].

Genes (8): yihX, agp, gcd, glk, pgm, yigL, yidA, ybiV

This is the pathway glucose and glucose-1-phosphate degradation

Identifier: GLUCOSE1PMETAB-PWY
Pathway class: Sugar Degradation
Linked pathways: D-gluconate -> D-gluconate degradation; CPD0-2586 -> an [HPr protein]-Nπ-phospho-L-histidine [in] + D-glucopyranose [out] => D-glucopyranose 6-phosphate [in] + an [HPr]-L-histidine [in] -> exogenous β-D-glucose -> trehalose degradation I (low osmolarity) -> glycogen degradation I -> melibiose degradation -> trehalose degradation II (cytosolic) -> lactose degradation III; α-D-glucopyranose 1-phosphate -> exogenous α-D-glucose 1-phosphate -> galactose degradation I (Leloir pathway) -> glycogen degradation I; D-glucopyranose 6-phosphate -> pentose phosphate pathway -> glycolysis I (from glucose 6-phosphate)
Evidence: experimental

Summary:
General Background

It is well known that Escherichia coli can use glucose as a sole source of carbon and energy. The D isomer of glucose is widely found in nature and the β-D-glucose anomer is predominant in aqueous solution. Exogenous β-D-glucose enters the cell through outer membrane porins and is then actively transported into the cell via the inner membrane phosphotransferase system (PTS) which transforms it into β-D-glucose-6-phosphate as it crosses the cell membrane. β-D-glucose-6-phosphate is also produced biosynthetically during gluconeogenesis. β-D-glucose-6-phosphate is one of the basic precursor metabolites for biosynthetic pathways. It is also a substrate for the central degradative pathways glycolysis and the pentose phosphate cycle.

E. coli can also grow on exogenously supplied glucose-1-phosphate (minimal medium containing glucose 1-phosphate) as sole carbon source [PMID 1648777]. Endogenous α-D-glucose-1-phosphate is an intermediate in the metabolism of glycogen and galactose. It is a building block for the sugar nucleotide UDP-glucose, which is used in some biosynthetic pathways. Reviewed by Mayer, C. and W. Boos in (see below).

About This Pathway

The dashed line connecting D-glucose with β-D-glucose is meant to show that the pathway is possible, but incompletely defined. The anomeric form (α or β) of the D-glucose product of EC 3.1.3.10 is not specified by the EC and it was not found in the literature for the indicated phosphatases. However, if α-D-glucose is produced, it may either spontaneously convert to β-D-glucose, or E. coli aldose-1-epimerase (mutarotase, EC 5.1.3.3) could convert it to β-D-glucose [PMID 7966338] and in [PMID 4711601].

Substrates β-D-glucose and α-D-glucose-1-phosphate may be derived from exogenous sources, or endogenously produced, as indicated by the input pathway links. In general, the ability to utilize sugars and their modes of utilization are strain-dependent in Escherichia coli.

Exogenous β-D-glucose uptake via the PTS curbs the utilization of other exogenous sugars, which is known as the glucose effect. This effect is lost if β-D-glucose becomes limiting. Under these conditions β-D-glucose can also enter the cell without phosphorylation, via outer membrane porins and the Mgl ABC transporter (not shown).

Endogenous β-D-glucose can be produced by pathways for the degradation of glucose-containing disaccharides such as maltose (see pathway glycogen degradation I) trehalose, lactose and melibiose, as shown in the pathway links. In contrast to exogenous β-D-glucose which is phosphorylated by the PTS, endogenous β-D-glucose is phosphorylated by glucokinase before entering central metabolism, as shown in the pathway links (in [PMID 9023215]). More recently, a role for glucokinase and glucose in a complex regulatory mechanism for maltose utilization involving Glk, MalT, Mlc and PtsG has been proposed [PMID 19028900].

It is possible that high levels of β-D-glucose could accumulate inside the cell under certain conditions. It has been shown that the maltose acetyltransferase product of gene maa efficiently acetylates both maltose and β-D-glucose (not shown). Evidence suggests that acetylation could be a detoxification mechanism in which acetylated β-D-glucose diffuses from the cell [PMID 7012137, 1856235]. 

There is evidence that β-D-glucose can be oxidized to glucono-δ-lactone (glucono-1,5-lactone) by inner membrane glucose dehydrogenase. However, the fate of the glucono-δ-lactone remains unclear. It has been reported that membrane vesicles from glucose-grown E. coli oxidized glucose to gluconate in the presence of pyrrolo-quinoline quinone, a cofactor for glucose dehydrogenase [PMID 3926746]. A gluconolactonase (EC 3.1.1.17) has been partially characterized in E. coli, but its D-gluconate product was not specifically identified [PMID 4625870] and no gene encoding this enzyme has been identified. D-gluconate can be degraded by a glucose utilization pathway that was described early [PMID 14882337], as shown in the pathway link. In addition, more recent work suggested possible excretion of D-gluconate although this compound was not specifically identified [PMID 20215780].

α-D-glucose-1-phosphate is reversibly converted by phosphoglucomutase to α-D-glucose-6-phosphate. α-D-glucose-1-phosphate is used in glycogen biosynthesis (see glycogen biosynthesis I (from ADP-D-Glucose)) and is produced during glycogen degradation (see glycogen degradation I). α-D-glucose-6-phosphate may spontaneously convert to β-D-glucose-6-phosphate in the physiological pH range [PMID 14275652]. In addition, a glucose-6-phosphate 1-epimerase had been identified in E. coli ATCC 9637 that could catalyze this production of β-D-glucose 6-phosphate.

Several phosphatases may catalyze the production of D-glucose (anomeric form unspecified) from α-D-glucose-1-phosphate. The product of gene agp is a periplasmic enzyme that scavenges glucose and allows E. coli to grow with glucose-1-phosphate as sole carbon source [PMID 1648777] and in [PMID 12782623].

Review: Mayer, C. and W. Boos (2005) "Hexose/Pentose and Hexitol/Pentitol Metabolism." EcoSal module 3.4.1
